IDO1 (Homo sapiens): relations recorded in PathBank
Pathway Commons derived these pairs by rule from the database's reactions. Any PMIDs belong to those reactions, and may not test the pair.

IDO1 catalyses a step that follows the step catalysed by HTR4; HTR6; HTR7.